Possible Homo sapiens genes, matched automatically to the figure's text: SOCS3, LEP, STAT3, LEPR
Possible Mus musculus genes, matched automatically to the figure's text: Socs3, Lep, Stat3, Lepr

Caption: Circadian oscillation in leptin signaling pathway in mouse brown fat. This is a fragment of the KEGG pathway with superimposed plots of circadian expression profiles for the essential components of the pathway. Every gene involved in leptin signaling demonstrates explicit circadian pattern in baseline oscillation. All except one oscillate in the same phase. Leptin itself is actively expressed in brown adipose tissue and its intensity oscillates with a phase shift, slightly behind leptin receptor (LEPR) and other components of leptin signaling. Remarkably, suppressor of cytokine signal (SOCS3) has two alternative transcripts oscillating in counter-phase.
Paper: Analysis of circadian pattern reveals tissue-specific alternative transcription in leptin signaling pathway. Andrey A Ptitsyn, et al. BMC Bioinformatics. 2007;8(Suppl 7):S15-S15. PMC2099483, F1
Pathway figure: Circadian oscillation in leptin signaling pathway in mouse brown fat
